Signalling family: PD-L1 signalling
Organism: Homo sapiens
Source: CellChatDB v2

Ligand -> receptor pairs (+ joins subunits):
CD274 -> PDCD1 (cell-cell contact; PMID 23954143)

Ligand-side genes: CD274 (Programmed cell death 1 ligand 1)
Receptor genes: PDCD1 (Programmed cell death protein 1)